# Integrin alpha6-beta4 complex
Organism: Homo sapiens
Complex Portal accession: CPX-1822
Also called: α6β1 integrin complex; alpha-6/beta-4 integrin complex
Assembly: Heterodimer

Cell adhesion, bi-directional signaling receptor which functions as a link between the extra-cellular matrix and the cytoskeleton. Receptor for laminin. It plays a critical structural role in the hemidesmosome of epithelial cells.

Properties: Heterodimer of an alpha and a beta subunit. The alpha subunit is composed of an heavy and a light chain linked by a disulfide bond. The ligand-binding site forms in a region at the intersection of the integrin alpha-chain beta-propeller and the betaI domain, with the alpha chain being central in determining ligand specificity.

Gene Ontology: transmembrane signaling receptor activity (GO:0004888); integrin-mediated signaling pathway (GO:0007229); cell-matrix adhesion (GO:0007160); alpha6-beta4 integrin complex (GO:0034676)

Components:
- ITGB4 (Integrin beta-4, UniProt P16144), 1 copy
- ITGA6 (Integrin alpha-6, UniProt P23229), 1 copy

Reactome: R-HSA-215997
Evidence: biological system reconstruction evidence based on inference from background scientific knowledge used in manual assertion (ECO:0005547)
References: PMID 19693543, PMID 12297042